A compound

Properties:
  Formula: C10H15N2O9P(C5H8O6PR)n(C5H8O6PR)n

Reactions:
  S-Adenosyl-L-methionine + tRNA containing uridine at position 54 <=> S-Adenosyl-L-homocysteine + this compound (R00594, EC 2.1.1.35)
  5,10-Methylenetetrahydrofolate + tRNA containing uridine at position 54 + FADH2 <=> Tetrahydrofolate + this compound + FAD (R03704, EC 2.1.1.74)
  5,10-Methylenetetrahydrofolate + tRNA containing uridine at position 54 + NADH + H+ <=> Tetrahydrofolate + this compound + NAD+ (R12548, EC 2.1.1.74)

This compound is tRNA containing ribothymidine at position 54.
KEGG compound C03446
Also called: tRNA TpsiC

Comment:
  ribothymidine (T) at position 54, pseudouridine (psi) at position 55 and cytidine (C) at position 56
  Generic compound in reaction hierarchy

Cross-references:
  PubChem: 6269
